Protoheme biosynthesis in Wolbachia pipientis subsp. Culex pipiens (strain wPip)

Class: Porphyrin-containing compound metabolism

Sub-pathway: protoheme from protoporphyrin-IX
Step 1 of 1: Ferrochelatase, gene hemH (WP0751), UniProt B3CLU1, EC 4.98.1.1
  heme b + 2 H(+) = protoporphyrin IX + Fe(2+) [RHEA:22584]
  Location: Cytoplasm
  Function: Catalyzes the ferrous insertion into protoporphyrin IX.
  Evidence for the pathway: by sequence model
